Relations of Homo sapiens CLCNKA in HumanCyc, through Pathway Commons
The pairs below are inferred automatically from reactions and complexes. Any citations are for those, not for the pair itself.

CLCNKA catalyses a step that follows the step catalysed by SLC4A10; SLC4A8 [PMID 11133997].
CLCNKA catalyses a step that precedes the step catalysed by CLCN6; SLC4A10; SLC4A8 [PMID 11133997].
CLCNKA controls transport of the chemical chloride [PMID 1315307, 1321750, 1379744, 1664410, 1849271, 2155780 and 47 more].